SH3GLB1: innate immunity interactions
Curated in InnateDB. Organism: Homo sapiens.

- APP physically associates with SH3GLB1 (physical association). protein array, PMID 21832049
- GADD45A physically associates with SH3GLB1 (physical association). coimmunoprecipitation, epithelial cell, embryonic kidney cell line, PMID 21988832